MGAT3 (Homo sapiens): relations recorded in KEGG
The pairs below are inferred automatically from reactions and complexes. Any citations are for those, not for the pair itself.

MGAT3 catalyses a step that follows the step catalysed by B3GLCT; B4GALT5; ENTPD3; EXTL3; GBGT1; GCNT3; GCNT4; GXYLT1; GYS2; LFNG; MGAT5B; OGT; PLOD3; PNPT1; POGLUT1; POMGNT1.
MGAT3 catalyses a step that precedes the step catalysed by AK3; B3GLCT; ENTPD3; ENTPD5; EXTL3; GBGT1; GCNT3; GCNT4; GXYLT1; LFNG; MGAT5B; OGT; PLOD3; PNPT1; POGLUT1; POMGNT1.